EC 3.4.17.21: Glutamate carboxypeptidase II (BRENDA) (part 5 of 8)
Reaction: release of an unsubstituted, C-terminal glutamyl residue, typically from Ac-Asp-Glu or folylpoly-gamma-glutamates

Ki (continued):
- 0.00439 mM for (S,S)-4,4'-di-(1H-tetrazol-5-yl)-4,4'-ureylenedibutyric acid (pH 7.4, 37°C, recombinant enzyme); Homo sapiens [Kozikowski 2004]
- 0.00443 mM for (S,S)-4,4'-bis[1-(2-cyanoethyl)-1H-tetrazol-5-yl]-2,2'-ureylenedibutyric acid (pH 7.4, 37°C, recombinant enzyme); Homo sapiens [Kozikowski 2004]
- 0.004434 mM for (S,S)-4,4'-bis[1-(2-cyanoethyl)-1H-tetrazol-5-yl]-2,2'-ureylenedibutyric acid (pH 7.4, 37°C); Homo sapiens [Kozikowski 2004]
- 0.00639 mM for (2S)-2-[[hydroxy(phenyl)phosphorothioyl]amino]pentanedioic acid (pH 7.4, 37°C); Homo sapiens [Rodriguez 2001]
- 0.008 mM for Gly-Glu; Rattus norvegicus [Robinson 1987]
- 0.0146 mM for (2S)-2-[[hydroxy(phenyl)phosphorothioyl]oxy]pentanedioic acid (pH 7.4, 37°C); Homo sapiens [Rodriguez 2001]
- 0.016 mM for N-[4-carboxy-3-(carboxymethyl)-3-hydroxybutanoyl]-L-glutamic acid (37°C, pH 7.4); Homo sapiens [Knedlik 2017]
- 0.019 mM for glutathione (i.e. gamma-Glu-Cys-Gly); Rattus norvegicus [Robinson 1987]
- 0.024 mM for N-[4-carboxy-3-(carboxymethyl)-3-hydroxybutanoyl]-L-glutamic acid (37°C, pH 7.4); Mus musculus [Knedlik 2017]
- 0.036 mM for N-Acetyl-Glu-Asp; Rattus norvegicus [Robinson 1987]
- 0.036 mM for Val-Glu-Glu; Rattus norvegicus [Robinson 1987]
- 0.042 mM for Serine O-sulfate; Rattus norvegicus [Robinson 1987]
- 0.058 mM for N-acetyl-L-Glu; Rattus norvegicus [Robinson 1987]
- 0.061 mM for Ala-Glu; Rattus norvegicus [Robinson 1987]
- 0.062 mM for Glu-Glu-Glu; Rattus norvegicus [Robinson 1987]
- 0.077 mM for Phe-Glu; Rattus norvegicus [Robinson 1987]
- 0.095 mM for gamma-Glu-Glu; Rattus norvegicus [Robinson 1987]
- 0.1 mM for D-Glu-D-Glu; Rattus norvegicus [Robinson 1987]
- 0.27 mM for L-Glu (GCPIII); Homo sapiens [Hlouchova 2009]
- 0.428 mM for L-Glu (GCPII); Homo sapiens [Hlouchova 2009]
- 1 mM for (S,S)-4,4'-bis[1-(2-cyanoethyl)-1H-tetrazol-5-yl]-4,4'-ureylenedibutyric acid (above, pH 7.4, 37°C, recombinant enzyme); Homo sapiens [Kozikowski 2004]

IC50:
- 0.00000006 mM for (S)-2-(3-((S)-1-carboxy-(4-iodobenzamido)pentyl)ureido)pentanedioic acid; Homo sapiens [Barinka 2008]
- 0.0000001 mM for (2S)-2-[[(2-[4-[(tert-butoxycarbonyl)amino]phenyl]ethoxy)(hydroxy)phosphoryl]methyl]pentanedioic acid; Homo sapiens [Ding 2007]
- 0.0000001 mM for (S)-2-(phosphonomethyl)-pentanedioic acid (more potent than the R-isomer, IC50: 0.0000001 mM); Homo sapiens [Tsukamoto 2005]
- 0.0000002 mM for (2S)-2-([hydroxy[2-(4-hydroxyphenyl)ethoxy]phosphoryl]methyl)pentanedioic acid; Homo sapiens [Ding 2007]
- 0.0000003 mM for 2-(phosphonomethyl)pentanedioic acid (IC50: 0.3 nM); Rattus norvegicus [Jackson 2001b]
- 0.0000004 mM for 2-(phosphonomethyl)pentanedioic acid; Homo sapiens [Ding 2007]
- 0.0000005 mM for (S)-2-(3-((S)-1-carboxy-2-(4-hydroxy-3-iodophenyl)ethyl)ureido)pentanedioic acid; Homo sapiens [Barinka 2008]
- 0.0000005 mM for 2-[[(2,4-dicarboxybutyl)(hydroxy)phosphoryl]methyl]pentanedioic acid (IC50: 0.5 nM); Rattus norvegicus [Jackson 2001b]
- 0.00000068 mM for S-2-((2-(S-4-amino-4-carboxybutanamido)-S-2-carboxyethoxy)-hydroxyphosphorylamino)-pentanedioic acid; Homo sapiens [Lapi 2009]
- 0.0000007 mM for (2S)-2-([[2-(4-[[N-(tert-butoxycarbonyl)glycyl]amino]phenyl)ethoxy](hydroxy)phosphoryl]methyl)pentanedioic acid; Homo sapiens [Ding 2007]
- 0.0000008 mM for (2S)-2-[[hydroxy(2-phenylethoxy)phosphoryl]methyl]pentanedioic acid; Homo sapiens [Ding 2007]
- 0.000001 mM for 2-[[(2-carboxyethyl)(hydroxy)phosphoryl]methyl]pentanedioic acid (IC50: 1 nM); Rattus norvegicus [Jackson 2001a]
- 0.0000015 mM for 2-[[(2-carboxypropyl)(hydroxy)phosphoryl]methyl]pentanedioic acid (IC50: 1.5 nM); Rattus norvegicus [Jackson 2001b]
- 0.000002 mM for (S)-2-(3-((S)-1-carboxy-5-(3-(4-bromophenyl)ureido)pentyl)ureido)pentanedioic acid; Homo sapiens [Maresca 2009]
- 0.000002 mM for (S)-2-(3-((S)-1-carboxy-5-(4-chlorobenzylamino)pentyl)ureido)pentanedioic acid; Homo sapiens [Maresca 2009]
- 0.000002 mM for 2-[[(2-carboxy-3-phenylpropyl)(hydroxy)phosphoryl]methyl]pentanedioic acid (IC50: 2 nM); Rattus norvegicus [Jackson 2001b]
- 0.000002 mM for 2-[[(2-carboxy-4-phenylbutyl)(hydroxy)phosphoryl]methyl]pentanedioic acid (IC50: 2 nM); Rattus norvegicus [Jackson 2001a]
- 0.000002 mM for diphenyl 2-[[[2-[4-([[7-(diethylamino)-2-oxo-2H-chromen-3-yl]carbamoyl]amino)phenyl]ethoxy](hydroxy)phosphoryl]methyl]pentanedioate; Homo sapiens [Ding 2007]
- 0.000003 mM for (S)-2-(3-((S)-1-carboxy-5-(3-(4-fluorophenyl)ureido)pentyl)ureido)pentanedioic acid; Homo sapiens [Maresca 2009]
- 0.000003 mM for 2-[(hydroxy[[(4-methoxyphenyl)amino]methyl]phosphoryl)methyl]pentanedioic acid (IC50: 3 nM); Rattus norvegicus [Jackson 2001b]
- 0.000003 mM for 2-{[2-Carboxy-3-(4-methoxy-phenylamino)-propyl]-hydroxy-phosphinoylmethyl}-pentanedioic acid (IC50: 3 nM); Rattus norvegicus [Jackson 2001a]
- 0.000004 mM for (2S)-2-[[[2-[4-(acetylamino)phenyl]ethoxy](hydroxy)phosphoryl]methyl]pentanedioic acid; Homo sapiens [Ding 2007]
- 0.000004 mM for (2S)-2-[[hydroxy(3-phenylpropoxy)phosphoryl]methyl]pentanedioic acid; Homo sapiens [Ding 2007]
- 0.000004 mM for (S)-2-(3-((S)-1-carboxy-5-(3-(4-chlorophenyl)ureido)pentyl)ureido)pentanedioic acid; Homo sapiens [Maresca 2009]
- 0.000004 mM for 2-[[(anilinomethyl)(hydroxy)phosphoryl]methyl]pentanedioic acid (IC50: 4 nM); Rattus norvegicus [Jackson 2001b]
- 0.0000051 mM for 2-(phosphonomethyl)pentanedioic acid (IC50: 5.1 nM); Rattus norvegicus [Kozikowski 2001]
- 0.00000674 mM for 2-(phosphonomethyl)-pentanedioic acid (2-PMPA, GCPIII IC50: 94 nM, GCPII IC50: 6.74 nM); Mus musculus [Bzdega 2004]
- 0.0000069 mM for Cys-PSI[C-O-S]-Glu (IC50: 6.9 nM); Rattus norvegicus [Kozikowski 2001]
- 0.000007 mM for N-(tert-butoxycarbonyl)glycyl-N-[4-[2-([[(2S)-2,4-dicarboxybutyl](hydroxy)phosphoryl]oxy)ethyl]phenyl]-L-prolinamide; Homo sapiens [Ding 2007]
- 0.000008 mM for N-(tert-butoxycarbonyl)glycylglycyl-N-[4-[2-([[(2S)-2,4-dicarboxybutyl](hydroxy)phosphoryl]oxy)ethyl]phenyl]glycinamide; Homo sapiens [Ding 2007]
- 0.00001 mM for (S)-2-(3-((S)-1-carboxy-5-(3-(4-iodophenyl)ureido)pentyl)ureido)pentanedioic acid; Homo sapiens [Maresca 2009]
- 0.00001 mM for (S)-2-(3-((S)-1-carboxy-5-(4-iodophenylsulfonamido)pentyl)-ureido)pentanedioic acid; Homo sapiens [Maresca 2009]
- 0.00001 mM for 2-([hydroxy[hydroxy(pyridin-4-yl)methyl]phosphoryl]methyl)pentanedioic acid (IC50: 10 nM); Rattus norvegicus [Jackson 2001b]
- 0.000012 mM for (S)-2-(3-((S)-1-carboxy-5-(3-phenylureido)pentyl)ureido)pentanedioic acid; Homo sapiens [Maresca 2009]
- 0.000014 mM for (S)-2-(3-((R)-1-carboxy-2-(4-fluorobenzylthio)ethyl)ureido)pentanedioic acid; Homo sapiens [Barinka 2008]
- 0.000014 mM for 3-(1-carboxy-4-mercaptobutoxy)benzoic acid (IC50: 14 nM); Homo sapiens [Majer 2006]
- 0.000014 mM for N-[[(2S)-2-[[(6S)-6-amino-6-carboxy-3-oxohexyl]amino]-2-carboxyethoxy](hydroxy)phosphoryl]-L-glutamic acid (37°C, pH 7.4); Homo sapiens [Novakova 2016a]
- 0.000014 mM for S-2-((2-(S-4-(4-18F-fluorobenzamido)-4-carboxybutanamido)-S-2-carboxyethoxy)hydroxyphosphorylamino)-pentanedioic acid; Homo sapiens [Lapi 2009]
- 0.000015 mM for 3-(2-carboxy-5-mercaptopentyl)benzoic acid (IC50: 15 nM); Homo sapiens [Majer 2006]
- 0.000016 mM for 2-[[[(3-fluorophenyl)(hydroxy)methyl](hydroxy)phosphoryl]methyl]pentanedioic acid (IC50: 16 nM); Rattus norvegicus [Jackson 2001b]
- 0.000016 mM for N-(4-fluorobenzoyl)-L-isoleucyl-O-[[[(1S)-1,3-dicarboxypropyl]amino](hydroxy)phosphoryl]-L-serine (37°C, pH 7.4); Homo sapiens [Novakova 2016a]
- 0.000016 mM for N-(4-fluorobenzoyl)-L-valyl-O-[[[(1S)-1,3-dicarboxypropyl]amino](hydroxy)phosphoryl]-L-serine (37°C, pH 7.4); Homo sapiens [Novakova 2016a]
- 0.000017 mM for (S)-2-(3-((R)-1-carboxy-(2-methylthio)ethyl)ureido)pentanedioic acid; Homo sapiens [Barinka 2008]
- 0.000018 mM for (9S,13S)-1-(3-iodophenyl)-3,11-dioxo-2,4,10,12-tetraazapentadecane-9,13,15-tricarboxylic acid; Homo sapiens [Maresca 2009]
- 0.000022 mM for (S)-2-(3-((S)-1-carboxy-5-(4-iodobenzylamino)pentyl)ureido)-pentanedioic acid; Homo sapiens [Maresca 2009]
- 0.000029 mM for (t-Bu)Cys-PSI[C-O]-Glu (IC50: 29 nM); Rattus norvegicus [Kozikowski 2001]
- 0.00003 mM for (R)-2-(phosphonomethyl)-pentanedioic acid (less potent than the S-isomer, IC50: 0.000030 mM); Homo sapiens [Tsukamoto 2005]
- 0.000032 mM for 3-[(1-carboxy-4-mercaptobutyl)thio]benzoic acid (IC50: 32 nM); Homo sapiens [Majer 2006]
- 0.000034 mM for (S)-2-(hydroxypentafluorophenylmethyl-phosphinoylmethyl)pentanedioic acid (40fold more potent than the R-isomer, IC50: 0.000034 mM); Homo sapiens [Tsukamoto 2005]
- 0.000035 mM for N-[[(2S)-2-benzamido-2-carboxyethoxy](hydroxy)phosphoryl]-L-glutamic acid (37°C, pH 7.4); Homo sapiens [Novakova 2016a]
- 0.000037 mM for (S)-2-(3-((S)-1-carboxy-5-(2-iodobenzylamino)pentyl)ureido)-pentanedioic acid; Homo sapiens [Maresca 2009]
- 0.000043 mM for (S)-2-(3-((S)-1-carboxy-5-(4-bromobenzylamino)pentyl)ureido)pentanedioic acid; Homo sapiens [Maresca 2009]
- 0.000047 mM for Glu-PSI[C-O]-Glu (IC50: 47 nM); Rattus norvegicus [Kozikowski 2001]
- 0.000049 mM for 2-[[(3,5-difluorobenzyl)(hydroxy)phosphoryl]methyl]pentanedioic acid (IC50: 49 nM); Rattus norvegicus [Jackson 2001b]
- 0.000053 mM for 2-[[benzyl(hydroxy)phosphoryl]methyl]pentanedioic acid (IC50: 53 nM); Rattus norvegicus [Jackson 2001b]
- 0.000055 mM for 2-([hydroxy[3-(trifluoromethyl)benzyl]phosphoryl]methyl)pentanedioic acid (IC50: 55 nM); Rattus norvegicus [Jackson 2001a]
- 0.000055 mM for 2-([hydroxy[hydroxy(phenyl)methyl]phosphoryl]methyl)pentanedioic acid (IC50: 55 nM); Rattus norvegicus [Jackson 2001b]
- 0.000055 mM for 2-[[[3,5-bis(trifluoromethyl)benzyl](hydroxy)phosphoryl]methyl]pentanedioic acid (IC50: 55 nM); Rattus norvegicus [Jackson 2001b]
- 0.000059 mM for 2-[[[(benzylamino)methyl](hydroxy)phosphoryl]methyl]pentanedioic acid (IC50: 59 nM); Rattus norvegicus [Jackson 2001b]
- 0.000059 mM for 2-[[hydroxy(3-nitrobenzyl)phosphoryl]methyl]pentanedioic acid (IC50 59 nM); Rattus norvegicus [Jackson 2001a]
- 0.000063 mM for 4-(2-carboxy-5-mercaptopentyl)benzoic acid (IC50: 63 nM); Homo sapiens [Majer 2006]
- 0.000064 mM for 2-[[(4-fluorobenzyl)(hydroxy)phosphoryl]methyl]pentanedioic acid (IC50: 64 nM); Rattus norvegicus [Jackson 2001a]
- 0.000068 mM for 2-[[hydroxy(4-methylbenzyl)phosphoryl]methyl]pentanedioic acid (IC50: 68 nM); Rattus norvegicus [Jackson 2001b]
- 0.00007 mM for 2-[[(3-fluorobenzyl)(hydroxy)phosphoryl]methyl]pentanedioic acid (IC50: 70 nM); Rattus norvegicus [Jackson 2001a]
- 0.00007 mM for 2-[[benzyl(hydroxy)phosphoryl]methyl]pentanedioic acid (IC50: 70 nM); Rattus norvegicus [Jackson 2001a]
- 0.000082 mM for 2-[[hydroxy(pentafluorobenzyl)phosphoryl]methyl]pentanedioic acid (IC50: 82 nM. Significantly prevents neurodegeneration in a middle cerebral artery occlusion model of cerebral ischemia. In the chronic constrictive model of neuropathic pain, the inhibitor sifnificantly attenuats the hypersensitivity observed with saline-); Rattus norvegicus [Jackson 2001b]
- 0.00009 mM for 2-(3-mercaptopropyl)-pentanedioic acid (i.e. 2-MPPA, IC50: 90 nM); Homo sapiens [Majer 2006]
- 0.00009 mM for 2-(3-mercaptopropyl)pentanedioic acid (IC50: 90 nM. Orally bioavailable in rats); Rattus norvegicus [Majer 2003]
- 0.00009 mM for 2-[[hydroxy(4-methoxybenzyl)phosphoryl]methyl]pentanedioic acid (IC50: 90 nM); Rattus norvegicus [Jackson 2001b]
- 0.000094 mM for 2-(phosphonomethyl)-pentanedioic acid (2-PMPA, GCPIII IC50: 94 nM, GCPII IC50: 6.74 nM); Mus musculus [Bzdega 2004]
- 0.000095 mM for 2-[[[3-(benzyloxy)-2-methyl-3-oxopropyl](hydroxy)phosphoryl]methyl]pentanedioic acid (IC50: 95 nM); Rattus norvegicus [Jackson 2001b]
- 0.000102 mM for pyropheophorbide-a conjugate (pH 7.4, 37°C); Homo sapiens [Liu 2009b]
- 0.00012 mM for 3-(2-carboxy-3-phosphonopropyl)benzoic acid (IC50: 120 nM); Homo sapiens [Majer 2006]
- 0.000143 mM for 2-[[(3-aminobenzyl)(hydroxy)phosphoryl]methyl]pentanedioic acid (IC50: 143 nM); Rattus norvegicus [Jackson 2001b]
- 0.000149 mM for 2-[[hydroxy(2-phenylethyl)phosphoryl]methyl]pentanedioic acid (IC50: 149 nM); Rattus norvegicus [Jackson 2001b]
- 0.00015 mM for 2-[[hydroxy(2-phenylethyl)phosphoryl]methyl]pentanedioic acid (IC50: 150 nM); Rattus norvegicus [Jackson 2001a]
- 0.000154 mM for (S)-2-(3-((S)-1-carboxy-5-(naphthalen-1-ylmethylamino)pentyl)-ureido)pentanedioic acid; Homo sapiens [Maresca 2009]
- 0.000156 mM for 2-[[(2-fluorobenzyl)(hydroxy)phosphoryl]methyl]pentanedioic acid (IC50: 156 nM); Rattus norvegicus [Jackson 2001b]
- 0.000168 mM for N-[[([1,1'-biphenyl]-4-yl)methoxy](hydroxy)phosphoryl]-L-glutamic acid (37°C, pH 7.4); Homo sapiens [Novakova 2016a]
- 0.000175 mM for 2-(phosphonomethyl)-4-(5H-tetrazol-5-yl)butanoic acid (IC50: 175 nM); Rattus norvegicus [Jackson 2001b]
- 0.00018 mM for N-[hydroxy(4-phenylbutoxy)phosphoryl]-L-glutamic acid (37°C, pH 7.4); Homo sapiens [Novakova 2016a]
- 0.000185 mM for 2-(phosphonomethyl)hexanedioic acid (IC50: 185 nM); Rattus norvegicus [Jackson 2001b]
- 0.000185 mM for 2-(phosphonomethyl)hexanoic acid (IC50: 185 nM); Rattus norvegicus [Jackson 2001a]
- 0.000199 mM for 4-phenyl-2-(phosphonomethyl)butanoic acid (IC50: 199 nM); Rattus norvegicus [Jackson 2001a, Jackson 2001b]
- 0.00023 mM for 2-[[hydroxy(3-phenylpropyl)phosphoryl]methyl]pentanedioic acid (IC50: 230 nM); Rattus norvegicus [Jackson 2001a]
- 0.000245 mM for (S)-2-(3-((S)-1-carboxy-5-(2-chlorobenzylamino)pentyl)ureido)pentanedioic acid; Homo sapiens [Maresca 2009]
- 0.000277 mM for (S)-2-(3-((S)-1-carboxy-5-(3-chlorobenzylamino)pentyl)ureido)pentanedioic acid; Homo sapiens [Maresca 2009]
- 0.0003 mM for (2S)-2-([[2-(4-fluorophenyl)ethoxy](hydroxy)phosphoryl]methyl)pentanedioic acid; Homo sapiens [Ding 2007]
- 0.000335 mM for 4-cyano-2-(phosphonomethyl)butanoic acid (IC50: 335 nM); Rattus norvegicus [Jackson 2001b]
- 0.00036 mM for 2-[[hydroxy(propyl)phosphoryl]methyl]pentanedioic acid (IC50: 360 nM); Rattus norvegicus [Jackson 2001b]
- 0.000443 mM for (S)-2-(3-((S)-1-carboxy-5-(3-iodobenzylamino)pentyl)ureido)-pentanedioic acid; Homo sapiens [Maresca 2009]
- 0.000498 mM for (S)-2-(3-((S)-5-amino-1-carboxypentyl)ureido)pentanedioic acid; Homo sapiens [Maresca 2009]
- 0.000508 mM for 2-(3-hydroxybenzyl)-3-phosphonopropanoic acid (IC50: 508 nM); Rattus norvegicus [Jackson 2001a]
- 0.000508 mM for 4-(3-hydroxyphenyl)-2-(phosphonomethyl)butanoic acid (IC50: 508 nM); Rattus norvegicus [Jackson 2001b]
- 0.000548 mM for 2-benzyl-3-phosphonopropanoic acid (IC50: 548 nM); Rattus norvegicus [Jackson 2001a, Jackson 2001b]
- 0.00056 mM for 2-[[hydroxy(propyl)phosphoryl]methyl]pentanedioic acid (IC50: 560 nM); Rattus norvegicus [Jackson 2001a]
- 0.00064 mM for 3-(2-carbamoyl-5-mercaptopentyl)benzoic acid (IC50: 640 nM); Homo sapiens [Majer 2006]
- 0.0007 mM for N-[[(2R)-2-benzamido-2-carboxyethoxy](hydroxy)phosphoryl]-L-glutamic acid (37°C, pH 7.4); Homo sapiens [Novakova 2016a]
- 0.00073 mM for 3-(5-mercapto-2-methoxycarbonylpentyl)benzoic acid (IC50: 730 nM); Homo sapiens [Majer 2006]
- 0.0012 mM for (S)-2-(3-((S)-1-carboxy-5-(4-fluorobenzylamino)pentyl)ureido)pentanedioic acid; Homo sapiens [Maresca 2009]
- 0.0014 mM for (R)-2-(hydroxypentafluorophenylmethyl-phosphinoylmethyl)pentanedioic acid (40fold less potent than the S-isomer, IC50: 0.0014 mM); Homo sapiens [Tsukamoto 2005]
- 0.0014 mM for 2-benzyl-5-mercaptopentanoic acid (IC50: 1400 nM); Homo sapiens [Majer 2006]
- 0.0017 mM for 2-(2-carboxy-5-mercaptopentyl)benzoic acid (IC50: 1700 nM); Homo sapiens [Majer 2006]
- 0.0018 mM for 2-(3-cyanobenzyl)-5-mercaptopentanoic acid (IC50: 1800 nM); Homo sapiens [Majer 2006]
- 0.0018 mM for N-[(2-benzamidoethoxy)(hydroxy)phosphoryl]-L-glutamic acid (37°C, pH 7.4); Homo sapiens [Novakova 2016a]
- 0.002 mM for 3-(2-oxotetrahydro-thiopyran-3-yl)propionic acid (pH not specified in the publication, temperature not specified in the publication); Rattus norvegicus [Ferraris 2014]
- 0.0022 mM for 2-(3-carbamoylbenzyl)-5-mercaptopentanoic acid (IC50: 2200 nM); Homo sapiens [Majer 2006]
- 0.0022 mM for 2-(phosphonomethyl)succinic acid (IC50: 2200 nM); Rattus norvegicus [Jackson 2001b]
- 0.0024 mM for 3-[2-carboxy-3-(hydroxypentafluorophenylmethylphosphinoyl)propyl]benzoic acid (IC50: 2400 nM); Homo sapiens [Majer 2006]
- 0.0027 mM for 3-(2-carboxy-5-mercaptopentyl)benzoic acid methyl ester (IC50: 2700 nM); Homo sapiens [Majer 2006]
- 0.00293 mM for 2-[[hydroxy(phenyl)phosphoryl]methyl]pentanedioic acid (IC50: 2930 nM); Rattus norvegicus [Jackson 2001b]
- 0.00296 mM for (S)-2-(3-((S)-5-(benzylamino)-1-carboxypentyl)ureido)pentanedioic acid; Homo sapiens [Maresca 2009]
- 0.003 mM for (S)-2-(3-(4-iodobenzyl)ureido)pentanedioic acid; Homo sapiens [Maresca 2009]
- 0.0038 mM for Asp-PSI[C-O]-Asp (IC50: 0.0038 mM); Rattus norvegicus [Kozikowski 2001]
- 0.015 mM for 2-(3-carboxybenyl)succinic acid (IC50: 0.015 mM); Homo sapiens [Majer 2006]
- 0.015 mM for 3-(2-carboxy-3-hydroxycarbamoylpropyl)benzoic acid (IC50: 0.015 mM); Homo sapiens [Majer 2006]
- 0.02 mM for 3-(2-carboxy-5-mercaptosulfanylpentyl)benzoic acid (IC50: 0.02 mM); Homo sapiens [Majer 2006]
- 0.02 mM for 3-(2-carboxy-5-tritylsulfanylpentyl)benzoic acid (IC50: 0.02 mM); Homo sapiens [Majer 2006]
- 0.0461 mM for Asp-PSI[C-O-S]-Glu (IC50: 0.0461 mM); Rattus norvegicus [Kozikowski 2001]

KM:
- 0.000039 mM for pteroyl-di-L-glutamate (pH 7.4, 37°C); Homo sapiens [Knedlik 2017]
- 0.000066 mM for N-acetyl-alpha-L-aspartyl-L-glutamate (recombinant mutant N195A); Homo sapiens [Barinka 2004]
- 0.0001 mM for N-acetyl-alpha-L-aspartyl-L-glutamate (recombinant mutant N121A); Homo sapiens [Barinka 2004]
- 0.00014 mM for N-Acetyl-L-Asp-L-Glu; Rattus norvegicus [Stauch Slusher 1990]
- 0.00029 mM for pteroyl-di-L-glutamate (pH 7.4, 37°C); Mus musculus [Knedlik 2017]
- 0.000321 mM for N-acetyl-alpha-L-aspartyl-L-glutamate (recombinant wild-type enzyme); Homo sapiens [Barinka 2004]
- 0.000334 mM for N-acetyl-alpha-L-aspartyl-L-glutamate (recombinant mutant N638A); Homo sapiens [Barinka 2004]
- 0.0004 mM for N-Acetyl-L-Asp-L-Glu; Rattus norvegicus [Serval 1990]
- 0.0005 mM for N-Acetyl-L-Asp-L-Glu (no addition of Zn2+ to assay medium); Rattus norvegicus [Serval 1992]
- 0.00055 mM for N-acetyl-L-aspartyl-L-glutamate (pH 7.4, 37°C); Homo sapiens [Knedlik 2017]
- 0.0008 mM for N-Acetyl-L-Asp-L-Glu (addition of Zn2+ to assay medium); Rattus norvegicus [Serval 1992]
- 0.0019 mM for N-acetyl-L-aspartyl-L-glutamate (pH 7.4, 37°C); Mus musculus [Knedlik 2017]
- 0.065 mM for N-Acetyl-L-Asp-L-Glu; Homo sapiens [Carter 1996]
- 130 mM for N-acetyl-Asp-Glu (pH 7.4, 37°C); Homo sapiens [Rojas 2002]
- 540 mM for N-Acetyl-L-Asp-L-Glu; Rattus norvegicus [Robinson 1987]

kcat:
- 1 s-1 for N-acetyl-L-aspartyl-L-glutamate; Homo sapiens [Klusak 2009]
- 1.44 s-1 for N-acetyl-L-aspartyl-L-glutamate (pH 7.4, 37°C); Mus musculus [Knedlik 2017]
- 1.45 s-1 for N-acetyl-L-aspartyl-L-glutamate (pH 7.4, 37°C); Homo sapiens [Knedlik 2017]
- 3.63 s-1 for pteroyl-di-L-glutamate (pH 7.4, 37°C); Mus musculus [Knedlik 2017]
- 4 s-1 for N-acetyl-Asp-Glu (pH 7.4, 37°C); Homo sapiens [Rojas 2002]
- 5.09 s-1 for pteroyl-di-L-glutamate (pH 7.4, 37°C); Homo sapiens [Knedlik 2017]

kcat/KM:
- 12517 mM-1 s-1 for pteroyl-di-L-glutamate (pH 7.4, 37°C); Mus musculus [Knedlik 2017]
- 130513 mM-1 s-1 for pteroyl-di-L-glutamate (pH 7.4, 37°C); Homo sapiens [Knedlik 2017]
- 2900 mM-1 s-1 for N-acetyl-L-aspartyl-L-glutamate (pH 7.4, 37°C); Homo sapiens [Knedlik 2017]
- 757 mM-1 s-1 for N-acetyl-L-aspartyl-L-glutamate (pH 7.4, 37°C); Mus musculus [Knedlik 2017]

Specific activity:
- activity in prostate tissue homogenate in comparison to other species, overview; Mus musculus, Homo sapiens, Canis lupus familiaris, Macaca mulatta, Macaca fascicularis [Aggarwal 2006]
- assay method; Rattus norvegicus [Robinson 1987]
- 0.000000054-0.000000148 µmol/min/mg; Rattus norvegicus [Fuhrman 1994]
- 0.0000036 µmol/min/mg; Rattus norvegicus [Stauch Slusher 1990]

Function:
- malfunction (inhibition of the GCP II-catalyzed reaction is beneficial for the treatment of degenerative diseases associated with excess glutamate. Inhibition of GCP II is neuroprotective in a variety of cell and animal models of disease involving excess glutamate. N-acetyl-aspartyl-glutamate can acts as a marker of glutamate carboxypeptidase II inhibition); Homo sapiens [Thomas 2010]
- malfunction (involvement of the endogenous NAAG-NAALADase signaling pathway in cocaine addiction. Inhibition of NAALADase by 2-PMPA attenuates cocaine-induced relapse in rats via a NAAG-mGluR2/3-mediated mechanism, overview); Rattus norvegicus [Xi 2010]
- malfunction (the enzyme is involved in neurological disorders and overexpressed in a number of solid cancers); Homo sapiens [Navratil 2016]
- metabolism (acute exposure to valproic acid, a drug used for bipolar disorder and epilepsy and a known histone deacetylase inhibitor, for 4-6 h increases the glutamate carboxypeptidase II protein level in human astrocyte U-87MG cells but does not have a similar effect after 12-24 h exposure. Valproic acid does not affect the glutamate carboxypeptidase II mRNA expression, but decrease in glutamate carboxypeptidase II protein level by cycloheximide treatment is blocked by valproic acid. The valproic acid-induced increase of glutamate carboxypeptidase II protein level may be dependent on the ubiquitin/proteasome pathway. Valproic acid increases the acetylation of glutamate carboxypeptidase II protein at the lysine residues and facilitates a decrease of the poly-ubiquitinated glutamate carboxypeptidase II level. Similarly, M344, a specific histone deacetylase 1/6 inhibitor, also increases the glutamate carboxypeptidase II protein level); Homo sapiens [Choi 2014]
- physiological function (Amp1 mutants display hypersensitivity to abscisic acid, while overexpression of Amp1 causes insensitivity to abscisic acid. Endogenous abscisic acid concentration is increased in Amp1 mutant and decreased in Amp1-overexpressing plants under stress conditions. Application of abscisic acid reduces the Amp1 protein level in plants. Amp1 mutants accumulate excess superoxide and displaye hypersensitivity to oxidative stress. The hypersensitivity of Amp1 mutants to abscisic acid and oxidative stress is partially rescued by reactive oxygen species scavenging agents. Amp1 mutants are tolerant to freezing and drought stress. The abscisic acid hypersensitivity and freezing tolerance of Amp1 mutants are dependent on abscisic acid signaling. Amp1 mutants show elevated soluble sugar content and show hypersensitivity to high concentrations of sugar. The contents of amino acids are changed in Amp1 mutants compared to the wild-type); Arabidopsis thaliana [Shi 2013]
- physiological function (PSMA acts as a glutamate-preferring carboxypeptidase in human prostate tissue, and plays a role in folic acid utilization and metabolism); Homo sapiens [Mannweiler 2009]
- physiological function (glutamate carboxypeptidase II has a physiological function in degrading amyloid-beta. Amyloid-beta degradation occurs through S1 pocket but not through S1' pocket responsible for N-acetylaspartylglutamate hydrolysis. Treatment with a S1 pocket-specific chemical inhibitor prevents GCPII from amyloid-beta degradation without any impairment in N-acetylaspartylglutamate hydrolysis. Likewise, specific GCPII inhibitor 2-(phosphonomethyl) pentanedioic acid developed targeting S1' pocket completely blocks the N-acetylaspartylglutamate hydrolysis without any effect on amyloid-beta degradation. Pre-incubation with N-acetylaspartylglutamate and amyloid-beta does not affect amyloid-beta degradation and N-acetylaspartylglutamate hydrolysis, respectively); Homo sapiens [Lee 2013a]
- physiological function (glutamate carboxypeptidase II is not an amyloid peptide-degrading enzyme); Homo sapiens [Alt 2013]
- physiological function (the enzyme participates in glutamate excitotoxicity in the brain); Homo sapiens [Knedlik 2017]

References:
[Robinson 1987] Robinson, M.B.; Blakely, R.D.; Couto, R.; Coyle, J.T. Hydrolysis of the brain dipeptide N-acetyl-L-aspartyl-L-glutamate (1987), J. Biol. Chem., 262, 14498-14506.
[Carter 1996] Carter, R.E.; Feldman, A.R.; Coyle, J.T. Prostrate-specific membrane antigen is a hydrolase with substrate and pharmacologic characteristics of a neuropeptidase (1996), Proc. Natl. Acad. Sci. USA, 93, 749-753.
[Serval 1992] Serval, V.; Galli, T.; Glowinski, J.; Lavielle, S. In vitro and in vivo inhibition of N-acetyl-L-aspartyl-L-glutamate catabolism by N-acetylated L-glutamate analogs (1992), J. Pharmacol. Exp. Ther., 260, 1093-1100.
[Serval 1990] Serval, V.; Barbeito, L.; Pittaluga, A.; Cheramy, A.; Lavielle, S.; Glowinski, J. Competitive inhibition of N-acetylated-alpha-linked acidic dipeptidase activity by N-acetyl-L-aspartyl-beta-linked L-glutamate (1990), J. Neurochem., 55, 39-46.
[Stauch Slusher 1990] Stauch Slusher, B.; Robinson, M.B.; Tsai, G.; Simmons, M.L.; Richards, S.S.; Coyle, J.T. Rat brain N-acetylated alpha-linked acidic dipeptidase activity (1990), J. Biol. Chem., 265, 21297-21301.
[Fuhrman 1994] Fuhrman, S.; Palkovits, M.; Cassidy, M.; Neale, J.H. The regional distribution of N-acetylaspartylglutamate (NAAG) and peptidase activity against NAAG in the rat nervous system (1994), J. Neurochem., 62, 275-281.
[Rojas 2002] Rojas, C.; Frazier, S.T.; Flanary, J.; Slusher, B.S. Kinetics and inhibition of glutamate carboxypeptidase II using a microplate assay (2002), Anal. Biochem., 310, 50-54.
[Jackson 2001a] Jackson, P.F.; Slusher, B.S. Design of NAALADase inhibitors: a novel neuroprotective strategy (2001), Curr. Med. Chem., 8, 949-957.
[Rodriguez 2001] Rodriguez, C.E.; Lu, H.; Martinez, A.R.; Hu, Y.; Brunelle, A.; Berkman, C.E. Inhibition of glutamate carboxypeptidase II by phosphonamidothionate derivatives of glutamic acid (2001), J. Enzyme Inhib., 16, 359-365.
[Kozikowski 2001] Kozikowski, A.P.; Nan, F.; Conti, P.; Zhang, J.; Ramadan, E.; Bzdega, T.; Wroblewska, B.; Neale, J.H.; Pshenichkin, S.; Wroblewski, J.T. Design of remarkably simple, yet potent urea-based inhibitors of glutamate carboxypeptidase II (NAALADase) (2001), J. Med. Chem., 44, 298-301.
[Jackson 2001b] Jackson, P.F.; Tays, K.L.; Maclin, K.M.; Ko, Y.S.; Li, W.; Vitharana, D.; Tsukamoto, T.; Stoermer, D.; Lu, X.C.; Wozniak, K.; Slusher, B.S. Design and pharmacological activity of phosphinic acid based NAALADase inhibitors (2001), J. Med. Chem., 44, 4170-4175.
[Majer 2003] Majer, P.; Jackson, P.F.; Delahanty, G.; Grella, B.S.; Ko, Y.S.; Li, W.; Liu, Q.; Maclin, K.M.; Polakova, J.; Shaffer, K.A.; Stoermer, D.; Vitharana, D.; Wang, E.Y.; Zakrzewski, A.; Rojas, C.; Slusher, B.S.; Wozniak, K.M.; Burak, E.; Limsakun, T.; Tsukamoto, T. Synthesis and biological evaluation of thiol-based inhibitors of glutamate carboxypeptidase II: discovery of an orally active GCP II inhibitor (2003), J. Med. Chem., 46, 1989-1996.
[Kozikowski 2004] Kozikowski, A.P.; Zhang, J.; Nan, F.; Petukhov, P.A.; Grajkowska, E.; Wroblewski, J.T.; Yamamoto, T.; Bzdega, T.; Wroblewska, B.; Neale, J.H. Synthesis of urea-based inhibitors as active site probes of glutamate carboxypeptidase II: efficacy as analgesic agents (2004), J. Med. Chem., 47, 1729-1738.
[Tsukamoto 2005] Tsukamoto, T.; Majer, P.; Vitharana, D.; Ni, C.; Hin, B.; Lu, X.C.; Thomas, A.G.; Wozniak, K.M.; Calvin, D.C.; Wu, Y.; Slusher, B.S.; Scarpetti, D.; Bonneville, G.W. Enantiospecificity of glutamate carboxypeptidase II inhibition (2005), J. Med. Chem., 48, 2319-2324.
[Majer 2006] Majer, P.; Hin, B.; Stoermer, D.; Adams, J.; Xu, W.; Duvall, B.R.; Delahanty, G.; Liu, Q.; Stathis, M.J.; Wozniak, K.M.; Slusher, B.S.; Tsukamoto, T. Structural optimization of thiol-based inhibitors of glutamate carboxypeptidase II by modification of the P1 side chain (2006), J. Med. Chem., 49, 2876-2885.
[Bzdega 2004] Bzdega, T.; Crowe, S.L.; Ramadan, E.R.; Sciarretta, K.H.; Olszewski, R.T.; Ojeifo, O.A.; Rafalski, V.A.; Wroblewska, B.; Neale, J.H. The cloning and characterization of a second brain enzyme with NAAG peptidase activity (2004), J. Neurochem., 89, 627-635.
[Aggarwal 2006] Aggarwal, S.; Ricklis, R.M.; Williams, S.A.; Denmeade, S.R. Comparative study of PSMA expression in the prostate of mouse, dog, monkey, and human (2006), Prostate, 66, 903-910.
[Barinka 2004] Barinka, C.; Sacha, P.; Sklenar, J.; Man, P.; Bezouska, K.; Slusher, B.S.; Konvalinka, J. Identification of the N-glycosylation sites on glutamate carboxypeptidase II necessary for proteolytic activity (2004), Protein Sci., 13, 1627-1635.
[Ding 2007] Ding, P.; Helquist, P.; Miller, M.J. Design, synthesis and pharmacological activity of novel enantiomerically pure phosphonic acid-based NAALADase inhibitors (2007), Org. Biomol. Chem., 5, 826-831.
[Klusak 2009] Klusak, V.; Barinka, C.; Plechanovova, A.; Mlcochova, P.; Konvalinka, J.; Rulisek, L.; Lubkowski, J. Reaction mechanism of glutamate carboxypeptidase II revealed by mutagenesis, X-ray crystallography, and computational methods (2009), Biochemistry, 48, 4126-4138.
[Barinka 2008] Barinka, C.; Byun, Y.; Dusich, C.L.; Banerjee, S.R.; Chen, Y.; Castanares, M.; Kozikowski, A.P.; Mease, R.C.; Pomper, M.G.; Lubkowski, J. Interactions between human glutamate carboxypeptidase II and urea-based inhibitors: structural characterization (2008), J. Med. Chem., 51, 7737-7743.
[Thomas 2010] Thomas, A.G.; Rojas, C.J.; Hill, J.R.; Shaw, M.; Slusher, B.S. Bioanalysis of N-acetyl-aspartyl-glutamate as a marker of glutamate carboxypeptidase II inhibition (2010), Anal. Biochem., 404, 94-96.
[Hlouchova 2009] Hlouchova, K.; Barinka, C.; Konvalinka, J.; Lubkowski, J. Structural insight into the evolutionary and pharmacologic homology of glutamate carboxypeptidases II and III (2009), FEBS J., 276, 4448-4462.
[Maresca 2009] Maresca, K.; Hillier, S.; Femia, F.; Keith, D.; Barone, C.; Joyal, J.; Zimmerman, C.; Kozikowski, A.; Barrett, J.; Eckelman, W.; Babich, J. A series of halogenated heterodimeric inhibitors of prostate specific membrane antigen (PSMA) as radiolabeled probes for targeting prostate cancer (2009), J. Med. Chem., 52, 347-357.
[Xi 2010] Xi, Z.X.; Li, X.; Peng, X.Q.; Li, J.; Chun, L.; Gardner, E.L.; Thomas, A.G.; Slusher, B.S.; Ashby, C.R. Inhibition of NAALADase by 2-PMPA attenuates cocaine-induced relapse in rats: a NAAG-mGluR2/3-mediated mechanism (2010), J. Neurochem., 112, 564-576.
[Lapi 2009] Lapi, S.E.; Wahnishe, H.; Pham, D.; Wu, L.Y.; Nedrow-Byers, J.R.; Liu, T.; Vejdani, K.; VanBrocklin, H.F.; Berkman, C.E.; Jones, E.F. Assessment of an 18F-labeled phosphoramidate peptidomimetic as a new prostate-specific membrane antigen-targeted imaging agent for prostate cancer (2009), J. Nucl. Med., 50, 2042-2048.
[Mannweiler 2009] Mannweiler, S.; Amersdorfer, P.; Trajanoski, S.; Terrett, J.; King, D.; Mehes, G. Heterogeneity of prostate-specific membrane antigen (PSMA) expression in prostate carcinoma with distant metastasis (2009), Pathol. Oncol. Res., 15, 167-172.
[Liu 2009b] Liu, T.; Wu, L.Y.; Choi, J.K.; Berkman, C.E. In vitro targeted photodynamic therapy with a pyropheophorbide - a conjugated inhibitor of prostate-specific membrane antigen (2009), Prostate, 69, 585-594.
[Lee 2013a] Lee, S.; Kim, H.; Cheong, Y.; Kim, M.; Jo, S.; Youn, H.; Park, S. S1 pocket of glutamate carboxypeptidase II: A new binding site for amyloid-beta degradation (2013), Biochem. Biophys. Res. Commun., 438, 765-771.
[Choi 2014] Choi, J.; Kim, J.; Jo, S. Acetylation regulates the stability of glutamate carboxypeptidase II protein in human astrocytes (2014), Biochem. Biophys. Res. Commun., 450, 372-377.
[Alt 2013] Alt, J.; Stathis, M.; Rojas, C.; Slusher, B. Glutamate carboxypeptidase II is not an amyloid peptide-degrading enzyme (2013), FASEB J., 27, 2620-2625.
[Ferraris 2014] Ferraris, D.V.; Majer, P.; Ni, C.; Slusher, C.E.; Rais, R.; Wu, Y.; Wozniak, K.M.; Alt, J.; Rojas, C.; Slusher, B.S.; Tsukamoto, T. delta-Thiolactones as prodrugs of thiol-based glutamate carboxypeptidase II (GCPII) inhibitors (2014), J. Med. Chem., 57, 243-247.
[Shi 2013] Shi, Y.; Wang, Z.; Meng, P.; Tian, S.; Zhang, X.; Yang, S. The glutamate carboxypeptidase AMP1 mediates abscisic acid and abiotic stress responses in Arabidopsis (2013), New Phytol., 199, 135-150.
[Novakova 2016a] Novakova, Z.; Cerny, J.; Choy, C.J.; Nedrow, J.R.; Choi, J.K.; Lubkowski, J.; Berkman, C.E.; Barinka, C. Design of composite inhibitors targeting glutamate carboxypeptidase II the importance of effector functionalities (2016), FEBS J., 283, 130-143 .
[Navratil 2016] Navratil, M.; Tykvart, J.; Schimer, J.; Pachl, P.; Navratil, V.; Rokob, T.; Hlouchova, K.; Rulisek, L.; Konvalinka, J. Comparison of human glutamate carboxypeptidases II and III reveals their divergent substrate specificities (2016), FEBS J., 283, 2528-2545 .
[Knedlik 2017] Knedlik, T.; Vorlova, B.; Navratil, V.; Tykvart, J.; Sedlak, F.; Vaculin, S.; Franek, M.; Sacha, P.; Konvalinka, J. Mouse glutamate carboxypeptidase II (GCPII) has a similar enzyme activity and inhibition profile but a different tissue distribution to human GCPII (2017), FEBS Open Bio, 7, 1362-1378 .